Possible Homo sapiens genes, matched automatically to the figure's text: HMGCR, APOC1, IMPACT, CETP, TG

Caption: Integrating transcriptomics and metabolomics data. (A) Bubble diagram of the significant KEGG pathway for DEGs and DAMs identified between the experimental groups. Color of the dots represents the level of significance, with yellow being the least and red being the most significant. Size of the dots represents the pathway impact values from the pathway topology analysis, and the range of the impact values is 0.00–1.00. (B) Possible mechanisms of TB-KW supplementation preventing from abnormal lipids metabolism in zebrafish induced by HFD. Ellipse denotes compound, square denotes gene; red indicates upregulation, green indicates downregulation, purple indicates upregulation but no significant difference, and gray indicates no data support. FC, Cholesterol; PL, Phospholipid; CE, Cholesterol ester
Paper: Transcriptomic and metabonomic profiling unveils the mechanism of Tartary buckwheat and kiwi co-fermentation products in hyperlipidemia treatment. Nan Guohui, et al. Front Pharmacol. 2025;16(NA). PMC12162925, F7
Pathway figure: Integrating transcriptomics and metabolomics data
